Protein lipoylation via endogenous pathway in Mycolicibacterium paratuberculosis (strain ATCC BAA-968 / K-10) (Mycobacterium paratuberculosis)

Class: Protein modification

Sub-pathway: protein N(6)-(lipoyl)lysine from octanoyl-[acyl-carrier-protein]
Step 1 of 2: Octanoyltransferase, gene lipB (MAP_1958), UniProt Q73YJ7, EC 2.3.1.181
  octanoyl-[ACP] + L-lysyl-[protein] = N(6)-octanoyl-L-lysyl-[protein] + holo-[ACP] + H(+) [RHEA:17665]
  Location: Cytoplasm
  Evidence for the pathway: by sequence model
Step 2 of 2: Lipoyl synthase, gene lipA (MAP_1959), UniProt P61197, EC 2.8.1.8
  [[Fe-S] cluster scaffold protein carrying a second [4Fe-4S](2+) cluster] + N(6)-octanoyl-L-lysyl-[protein] + 2 oxidized [2Fe-2S]-[ferredoxin] + 2 S-adenosyl-L-methionine + 4 H(+) = [[Fe-S] cluster scaffold protein] + N(6)-[(R)-dihydrolipoyl]-L-lysyl-[protein] + 4 Fe(3+) + 2 hydrogen sulfide + 2 5'-deoxyadenosine + 2 L-methionine + 2 reduced [2Fe-2S]-[ferredoxin] [RHEA:16585]
  Cofactors: [4Fe-4S] cluster
  Location: Cytoplasm
  Function: Catalyzes the radical-mediated insertion of two sulfur atoms into the C-6 and C-8 positions of the octanoyl moiety bound to the lipoyl domains of lipoate-dependent enzymes, thereby converting the octanoylated domains into lipoylated derivatives.
  Evidence for the pathway: by sequence model
